KRT17: pathway-derived functional interactions
Reactome functional interaction network. Organism: Homo sapiens.

- KRT17 is acted on by [expression control] NFIC, SP1, TFAP2A, TFAP2C.
- KRT17 is functionally linked, without direction, to [same complex, shared input] KRT1, KRT2, KRT3, KRT4, KRT5, KRT6A, KRT6B, KRT6C, KRT7, KRT71, KRT72, KRT73, KRT74, KRT75, KRT76, KRT77, KRT78, KRT79, KRT8, KRT80, KRT81, KRT82, KRT83, KRT84, KRT85, KRT86.